Organism: Erwinia amylovora ATCC 49946
Source: RegPrecise 3
Regulator type: RNA regulatory element
Size: 1 genes in 1 operons
Method: comparative genomics reconstruction; positions are relative to the first gene's start codon

Regulated operons:
- ykoY. Element: TTCTTATGGCAAAGG... at -192 (score 74.2). Genes: ykoY (EAM_0499): Membrane protein TerC, possibly involved in tellurium resistance.

Regulon: yybP-ykoY regulon
Regulator family: RF00080
Regulog: yybP-ykoY - Enterobacteriales
